Curated chemical-gene interactions, Comparative Toxicogenomics Database
Organism: Cricetulus griseus

Effects on cell and tissue processes:
- the compound results in increased DNA transport, in CHO Cells (PMID 21171618)

Compound: 1,2-dioleoyl-glycero-3-phosphatidyl ethanolamine (MeSH C410262)
